Pathway figure: Salicylic Acid and Risk of Colorectal Cancer: A Two-Sample Mendelian Randomization Study
Paper: Salicylic Acid and Risk of Colorectal Cancer: A Two-Sample Mendelian Randomization Study. Aayah Nounu, et al. Nutrients. 2021 Nov;13(11):4164. PMC8620763, F2

Caption: Instrument selection for functional, pathway, and genome-wide SNPs. Abbreviations: SA, salicylic acid; EAF, effect allele frequency; BF, Bonferroni.
